ATP:dGDP phosphotransferase
KEGG reaction R01857

Equation
ATP + dGDP <=> ADP + dGTP

Compounds
- ATP (C00002, C10H16N5O13P3)
- ADP (C00008, C10H15N5O10P2)
- dGTP (C00286, C10H16N5O13P3)
- dGDP (C00361, C10H15N5O10P2)

Substrate-product pairs
- ATP / ADP (RC00002)
- dGTP / dGDP (RC00002)

Pathways
- Purine metabolism (map00230)
- Metabolic pathways (map01100)
- Nucleotide metabolism (map01232)

Modules
- Deoxyribonucleotide biosynthesis, ADP/GDP/CDP/UDP => dATP/dGTP/dCTP/dUTP (M00053)

Enzymes
- nucleoside-diphosphate kinase (EC 2.7.4.6)

Orthologs
- nucleoside-diphosphate kinase (ndk, NME, K00940): human NME6, NME7, NME1, NME2, NME3, NME4, NME1-NME2, NME5; budding yeast YNK1; Arabidopsis NDPK1, NDPK3, AT4G23900, NDPK2; E. coli ndk
- adenylate/nucleoside-diphosphate kinase (AK9, K18533): human AK9

Cross-references
- RHEA: 27693
